Source: MetaCyc pathway diagram

Processes:
1. H+ + aminocarboxymuconate semialdehyde => (2Z,4E)-2-amino-6-oxohexa-2,4-dienoate + CO2
   catalysed by: ACMSD (needs or is activated by Fe2+, Co2+) (inhibited by Cd2+, quinolinate, Fe3+, Cr3+, Zn2+, picolinate, kynurenate); aminocarboxymuconate-semialdehyde decarboxylase; NbaD
2. (2Z,4E)-2-amino-6-oxohexa-2,4-dienoate + NAD+ + H2O => H+ + NADH + (2Z,4E)-2-aminomuconate
   catalysed by: AmnC; NbaE; 2-aminomuconate semialdehyde dehydrogenase; 2-aminomuconate-semialdehyde dehydrogenase (inhibited by Cu2+, Ni2+, Co2+, Hg2+, p-chloromercuribenzoate); AmnC (inhibited by p-chloromercuribenzoate, Hg2+, Ag+); CnbD
3. H2O + (2Z,4E)-2-aminomuconate => (3E)-2-oxohex-3-enedioate + ammonium
   catalysed by: AmnD (inhibited by Pb2+, Hg2+, Cu2+); NbaF; 2-aminomuconate deaminase
4. H+ + (3E)-2-oxohex-3-enedioate => CO2 + (2Z)-2-hydroxypenta-2,4-dienoate
   catalysed by: CnbF; XylI; 2-oxo-3-hexenedioate decarboxylase (needs or is activated by Mg2+) (inhibited by Fe2+, Mn2+, ferricyanide, iodoacetate, N-ethylmaleimide, p-chloromercuribenzoate, Co2+, tiron); AmnE (needs or is activated by Mn2+, Mg2+) (inhibited by Ag+, Fe2+, Cu2+, Fe3+); PraD; NbaG

This is the pathway 2-amino-3-carboxymuconate semialdehyde degradation to 2-hydroxypentadienoate

Identifier: PWY-5654
